Col11a2 (MGI:MGI:88447)
Organism: Mus musculus
Type: Gene Ontology causal activity model

Annotated activities:
- Col11a2 has extracellular matrix structural constituent [curator inference: PMID 17683922]
- Col11a2 acts causally upstream of or within chondrocyte differentiation (occurs in limb long bone) [mutant phenotype: PMID 11668593]
- Col11a2 acts causally upstream of or within collagen fibril organization (occurs in tectorial membrane) [mutant phenotype: PMID 10581026]
- Col11a2 acts causally upstream of or within tissue homeostasis (occurs in skeletal joint) [mutant phenotype: PMID 11237662]
- Col11a2 acts causally upstream of or within skeletal system morphogenesis [mutant phenotype: PMID 11668593]
- Col11a2 acts causally upstream of or within sensory perception of sound [mutant phenotype: PMID 11668593]
- Col11a2 acts causally upstream of or within collagen fibril organization (occurs in limb long bone) [mutant phenotype: PMID 11668593]
Other statements:
- Col11a2 (part of collagen trimer) [direct assay: PMID 17683922]